Pathway: tRNA modification
Organism: Shewanella sp. (strain W3-18-1)

Class: tRNA modification

Member: tRNA-cytidine(32) 2-sulfurtransferase, gene ttcA (Sputw3181_2056), UniProt A1RJP0, EC 2.8.1.-
  cytidine(32) in tRNA + S-sulfanyl-L-cysteinyl-[cysteine desulfurase] + AH2 + ATP => 2-thiocytidine(32) in tRNA + L-cysteinyl-[cysteine desulfurase] + A + AMP + diphosphate + H(+) [RHEA:57048]
  Cofactors: Mg(2+), [4Fe-4S] cluster
  Location: Cytoplasm
  Evidence for the pathway: by sequence model
